ternatin C5 (cpd40058) in ModelSEED biochemistry

formula C36H41O25, charge -1; SMILES O=C([O-])CC(=O)OC[C@H]1O[C@@H](Oc2cc3c([O-])cc(O)cc3[o+]c2-c2cc(O[C@@H]3O[C@H](CO)[C@@H](O)[C@H](O)[C@H]3O)c(O)c(O[C@@H]3O[C@H](CO)[C@@H](O)[C@H](O)[C@H]3O)c2)[C@H](O)[C@@H](O)[C@@H]1O; InChIKey WTWWJFYJOBVFTF-KTEHMMPASA-M

Synonyms: 2-[3,5-bis(beta-D-glucopyranosyloxy)-4-hydroxyphenyl]-5,7-dioxidochromenium-3-yl 6-O-(carboxylatoacetyl)-beta-D-glucopyranoside; ternatin C5 dianion

ChEBI 58912

Formed in:
- UDP-glucose + Delphinidin 3-O-(6''-O-malonyl)-beta-glucoside-3'-O-beta-glucoside => UDP + H+ + ternatin C5 (rxn49779)
- 2 UDP-glucose + delphinidin 3-O-(6''-O-malonyl)-beta-glucoside => 2 UDP + 2 H+ + ternatin C5 (rxn50068)